Kinetic measurements of one enzymatic reaction
Homo sapiens: DNA-directed DNA polymerase (EC 2.7.7.7). Source: Structural determinants in human DNA polymerase gamma account for mitochondrial toxicity from nucleoside analogs (PMID 12742017).
  forward direction; recombinant; pH 7.5, 37 °C; concentration(unknown compound) 0.00014 mg/ml, kcat 0.008333 s^-1, Km(3'-Azido-3'-deoxythymidine-triphosphate) 9.3e-05 M, concentration(3'-Azido-3'-deoxythymidine-triphosphate) 1e-09 to 0.003 M
  forward direction
Human immunodeficiency virus: RNA-directed DNA polymerase (EC 2.7.7.49). Source: Nucleotide specificity of HIV-1 reverse transcriptases with amino acid substitutions affecting Ala-114 (PMID 15548134).
  forward direction; rate law Michaelis-Menten; recombinant; pH 7, 37 °C; kcat/Km(3'-Azido-3'-deoxythymidine-triphosphate) 2.515e+04 M^-1 s^-1, concentration(3'-Azido-3'-deoxythymidine-triphosphate) 3.2e-08 to 0.0025 M, Km(3'-Azido-3'-deoxythymidine-triphosphate) 2.42e-06 ± 4.7e-07 M, kcat 0.0605 ± 0.008167 s^-1, concentration(DNA) 3e-08 M, concentration(unknown compound) 1.5e-09 to 8e-09 M
  forward direction

Reaction: DNA + 3'-Azido-3'-deoxythymidine-triphosphate <-> Diphosphate + DNA (SABIO-RK)